Differentially expressed genes (DEGs) involved in major metabolic pathways during development from the mature spore to the sporoplasm
Morphology and Transcriptome Analysis of Nosema bombycis Sporoplasm and Insights into the Initial Infection of Microsporidia. Qiang He, et al. mSphere. 2020 Jan-Feb;5(1):e00958-19. PMC7021473, F9

Differentially expressed genes (DEGs) involved in major metabolic pathways during development from the mature spore to the sporoplasm. The DEGs were mapped to the KEGG pathway database. Significantly changed pathways involved trehalose synthesis metabolism (green), glycolysis (orange), pentose phosphate (gray), purine and pyrimidine metabolism (brown), and chitin synthesis (yellow). The metabolites are in black. The upregulated enzymes are highlighted in red, and downregulated proteins are in blue (P < 0.05).
